Relations of Homo sapiens DEFB107A in Comparative Toxicogenomics Database, through Pathway Commons
Gene-to-gene relations here were derived automatically, often by joining two papers through a shared chemical. They need not mean that one gene acts on the other.

DEFB107A is affected by CGP 52608 [PMID 28238834]; aflatoxin B1 [PMID 27153756]; cadmium atom [PMID 35301059].
DEFB107A is in a complex with RORA.